MNXR169981: reaction in the MetaNetX namespace

Reaction: 5-methylcytidine(34) in mitochondrial tRNA + S-adenosyl-L-homocysteine = cytidine(34) in mitochondrial tRNA + S-adenosyl-L-methionine
Not balanced or not checked.
Compounds:
- 5-methylcytidine(34) in mitochondrial tRNA (MNXM1090651; rheaG:13451)
- S-adenosyl-L-homocysteine (MNXM1102167; chebi:57856), C14H20N6O5S, charge 0, SMILES NC1=NC=NC2=C1N=CN2[C@@H]1O[C@H](CSCC[C@H]([NH3+])C(=O)[O-])[C@@H](O)[C@H]1O
- cytidine(34) in mitochondrial tRNA (MNXM1090652; rheaG:13453)
- S-adenosyl-L-methionine (MNXM1363767; chebi:59789), C15H23N6O5S, charge 1, SMILES C[S+](CC[C@H]([NH3+])C(=O)[O-])C[C@H]1O[C@@H](N2C=NC3=C2N=CN=C3N)[C@H](O)[C@@H]1O

The same reaction in each source database:
- Rhea 53076: cytidine(34) in mitochondrial tRNA + S-adenosyl-L-methionine = 5-methylcytidine(34) in mitochondrial tRNA + S-adenosyl-L-homocysteine + H(+)
